# RAP2.1 regulon

Organism: Arabidopsis thaliana
Source: ATRM (Arabidopsis Transcriptional Regulatory Map)

Repressed targets (3):
- RAP2.1 (AT1G46768), uncharacterized protein: PMID 20230648
- COR15A (AT2G42540), cold-regulated 15a: PMID 20230648
- LTI78 (AT5G52310), low-temperature-responsive protein 78 (LTI78) / desiccation-responsive protein 29A (RD29A): PMID 20230648

Regulator gene: AT1G46768, uncharacterized protein
